iCN718: Cyanoamino acid metabolism
Organism: Acinetobacter baumannii AYE
2 reactions and 1 gene.

1. GGGTPP1
   N-Carbamoyl-beta-alanine + L-Glutamate + H+ => Gamma-Glutamyl-beta-cyanoalanine  (cytosol)
   Genes: ABAYE_RS14460

2. GGGTPP2
   3-Aminopropiononitrile + L-Glutamate + H+ => Gamma-Glutamyl-beta-aminopropiononitrile  (cytosol)
   Genes: ABAYE_RS14460